coenzyme A biosynthesis I (prokaryotic) in Acinetobacter baylyi ADP1
Subsystem of OptFlux repository model iAbaylyiV4, a genome-scale metabolic model of Acinetobacter baylyi ADP1. It holds 4 reactions and 3 genes.
The model file names no subsystems; reactions are grouped by the subsystem or pathway that their identifiers have in BiGG, VMH, KEGG or MetaCyc, so a group may be only a fragment of its pathway.

reaction | equation | compartment | EC | gene rule | PMID
phosphopantothenate--cysteine ligase | ctp + l-cysteine + 4'-phosphopantothenate ⇌ cmp + 4'-phospho-n-pantothenoylcysteine + pyrophosphate | cytosol | - | coaBC | -
phosphopantothenoylcysteine decarboxylase | 4'-phospho-n-pantothenoylcysteine → pantetheine 4'-phosphate + co2 | cytosol | - | coaBC | -
pantetheine-phosphate adenylyltransferase | pantetheine 4'-phosphate + atp ⇌ pyrophosphate + dephospho-coa | cytosol | - | coaD | -
dephospho-coa kinase | atp + dephospho-coa ⇌ CoA + adp | cytosol | - | coaE | -